One subsystem of Published model iRS1563, a genome-scale metabolic model of Zea mays: 1 reaction and 1 gene.
The model file names no subsystems; reactions are grouped by the subsystem or pathway that their identifiers have in BiGG, VMH, KEGG or MetaCyc, so a group may be only a fragment of its pathway.

1. 2-deoxy-scyllo-inosamine dehydrogenase (SAM-dependent)
   S-Adenosyl-L-methionine + 2-Deoxy-scyllo-inosamine ⇌ L-Methionine + 5'-Deoxyadenosine + 3-Amino-2,3-dideoxy-scyllo-inosose  (cytoplasm)
   Genes: GRMZM2G042269

Subsystem: Neomycin, kanamycin and gentamicin biosynthesis